Pathway figure: ALPS – Ten Lessons from an International Workshop on a Genetic Disease of Apoptosis
Paper: ALPS – Ten Lessons from an International Workshop on a Genetic Disease of Apoptosis. Michael J. Lenardo, et al. Immunity. ;32(3):291-295. PMC2858867, F1
Candidate Homo sapiens genes, from OCR of the figure and alias matching: FADD, CASP8, CASP10

Caption: Molecules involved in canonical Fas signaling are illustrated on top and the normal signaling pathway on the left. Membrane-bound Fas ligand binds the pre-associated trimeric Fas and triggers formation of the death-inducing signaling complex (DISC) by recruiting adaptor FADD (Fas-associated death domain) protein, caspase-8 (Casp8) and/or caspase-10 (Casp10). On the right, the identified gene mutations in ALPS and ALPS-like patients are linked to their clinical classifications. The percentage incidence for each type is shown in parenthesis. Mutations for ALPS: Type-Ia: Fas; Type-Ib: Fas ligand; Type-Im: somatic mutation of Fas; Type-II: Casp-10; Type-III: unknown genetic defect; Type-IV: N-Ras (neuroblastoma Ras, a molecule involved in the regulation of cytokine-withdrawal apoptosis); CEDS (Caspase-8 deficiency state): Casp8 homozygous gene defect. Bim stands for BCL-2-interacting mediator of cell death.
